tariquidar
Rattus norvegicus, Comparative Toxicogenomics Database, MeSH C402343

Interactions in context:
- [tariquidar co-treated with asoxime chloride co-treated with Atropine] inhibits the reaction [Soman results in decreased activity of ACHE protein] (PMID 21600273)

Effects on cell and tissue processes:
- tariquidar promotes the reaction [Fentanyl results in decreased righting reflex] (PMID 29669042)
